CALM1-FKBP8-HSP90AA1 complex
Homo sapiens, CORUM

The authors show that the TPR domain of FKBP38 interacts with the C-terminal domain of Hsp90, but only if the FKBP38-CaM-Ca(2+) complex is preformed. The resulting ternary complex is enzymatically inactive, and the association of Bcl-2 and the PPIase site of FKBP38 is prevented. Since the authors did not specify HSP90, we used isoform HSP90A.

Synonyms: HSP90-FKBP38-CAM-Ca(2+) complex
Functions: regulation of programmed cell death
Cell line: SH-SY5Y cells
Purification: classical fluorescence spectroscopy; coimmunoprecipitation
Reference: PMID 17379601

Subunits (3):
- HSP90AA1 (heat shock protein 90 alpha family class A member 1): Heat shock protein HSP 90-alpha
- FKBP8 (FKBP prolyl isomerase 8): Peptidyl-prolyl cis-trans isomerase FKBP8
- CALM1 (calmodulin 1): Calmodulin-1
